Complex: PKM1 pyruvate kinase complex
Organism: Mus musculus
Complex Portal accession: CPX-3096
Also called: KPYM pyruvate kinase complex
Assembly: Homotetramer

A pyruvate kinase that catalyzes the phosphotransfer reaction between phosphoenolpyruvate (PEP, CHEBI:18021) and ADP (CHEBI:16761), producing pyruvate (CHEBI:15361) and ATP (CHEBI:15422), the final step in glycolysis. Found in most normal differentiated tissues and predominately in organs that require a high rate of energy generation, muscle, heart and brain.

Properties: Has constitutive pyruvate kinase activity and does not require allosteric activation compared to isoform PKM2 (CPX-3059).

Gene Ontology: pyruvate kinase activity (GO:0004743); glycolytic process (GO:0006096); pyruvate kinase complex (GO:1902912)

Components:
Pkm (Pyruvate kinase PKM, UniProt P52480-2), 4 copies

Disease: In contrast to isoform PKM2 (EBI-9396261), PKM1 may act as a tumor suppressor.
EC: 2.7.1.40
Evidence: biological system reconstruction evidence based on orthology evidence used in manual assertion (ECO:0005544)
References: PMID 22922757